Organism: Saccharomyces cerevisiae S288C
Source: YHTP2008, clusters from affinity purification and mass spectrometry

Subunits:
- SNF8
- VPS36

Related known complex: ESCRT II complex

Complex: High-throughput cluster 330